SDS24 (SGD:S000000418)
Organism: Saccharomyces cerevisiae S288C
Type: Gene Ontology causal activity model

Annotated activities:
- SDS24 acts in endocytosis [mutant phenotype: PMID 11378903]
- SDS24 acts in septum digestion after cytokinesis [genetic interaction: PMID 16041152]
- SDS24 has no recorded molecular function [no data found: GO_REF:0000015]
Other statements:
- SDS24 (located in cytoplasm) [high throughput direct assay: PMID 14562095]
- SDS24 (located in cytosol) [high throughput direct assay: PMID 26928762]